(2E,6Z)-octadecadienoyl-CoA + H2O = (3S)-hydroxy-(6Z)-octadecenoyl-CoA
Rhea reaction RHEA:83211

Left side:
- (2E,6Z)-octadecadienoyl-CoA [(2E,6Z)-octadecadi-2,6-enoyl-CoA(4−)]: CHEBI:232772; formula C39H62N7O17P3S, charge -4; SMILES CCCCCCCCCCC/C=C\CC/C=C/C(=O)SCCNC(=O)CCNC(=O)[C@H](O)C(C)(C)COP(=O)([O-])OP(=O)([O-])OC[C@H]1O[C@@H](n2cnc3c(N)ncnc32)[C@H](O)[C@@H]1OP(=O)([O-])[O-]
- H2O [water]: CHEBI:15377; formula H2O, charge 0; SMILES O
Right side:
- (3S)-hydroxy-(6Z)-octadecenoyl-CoA [(3S,6Z)-3-hydroxyoctadec-6-enoyl-CoA(4−)]: CHEBI:232773; formula C39H64N7O18P3S, charge -4; SMILES CCCCCCCCCCC/C=C\CC[C@H](O)CC(=O)SCCNC(=O)CCNC(=O)[C@H](O)C(C)(C)COP(=O)([O-])OP(=O)([O-])OC[C@H]1O[C@@H](n2cnc3c(N)ncnc32)[C@H](O)[C@@H]1OP(=O)([O-])[O-]
Reaction SMILES (left to right): CCCCCCCCCCC/C=C\CC/C=C/C(=O)SCCNC(=O)CCNC(=O)[C@H](O)C(C)(C)COP(=O)([O-])OP(=O)([O-])OC[C@H]1O[C@@H](N2C=NC3=C2N=CN=C3N)[C@H](O)[C@@H]1OP(=O)([O-])[O-].[H]O[H]>>CCCCCCCCCCC/C=C\CC[C@H](O)CC(=O)SCCNC(=O)CCNC(=O)[C@H](O)C(C)(C)COP(=O)([O-])OP(=O)([O-])OC[C@H]1O[C@@H](N2C=NC3=C2N=CN=C3N)[C@H](O)[C@@H]1OP(=O)([O-])[O-]
Status: preliminary, chemically balanced.
Gene Ontology function: GO:0018812 3-hydroxyacyl-CoA dehydratase activity
Comment: Inferred from experimental evidence in parent RHEA:78915.
Specific form of: a long-chain (3S)-3-hydroxy fatty acyl-CoA = a long-chain (2E)-enoyl-CoA + H2O (RHEA:78915)

Enzymes curated in Swiss-Prot (4 proteins, 4 organisms):
- Homo sapiens (Human): HADHA, Trifunctional enzyme subunit alpha, mitochondrial (P40939; physiological direction left-to-right; curator inference; PMID:1550553, PMID:38372965, PMID:8135828, PMID:8163672)
- Mus musculus (Mouse): Hadha, Trifunctional enzyme subunit alpha, mitochondrial (Q8BMS1; physiological direction left-to-right; by similarity)
- Rattus norvegicus (Rat): Hadha, Trifunctional enzyme subunit alpha, mitochondrial (Q64428; physiological direction left-to-right; by similarity)
- Sus scrofa (Pig): HADHA, Trifunctional enzyme subunit alpha, mitochondrial (Q29554; physiological direction left-to-right; by similarity)

Literature: PMID:26474213
